H2CO3 (cpd00242) in ModelSEED biochemistry

formula CHO3, charge -1, mass 61.0; SMILES O=C([O-])O; InChIKey BVKZGUZCCUSVTD-UHFFFAOYSA-M

Synonyms: Acid carbonate; BICARBONATE ION; Bicarbonate; CO3; CO3-2; CO32-; Carbonic acid; Dihydrogen carbonate

KEGG C00288, C01353; MetaCyc CO3, H2CO3, HCO3; ChEBI 17544; BiGG h2co3, hco3

Formed in:
- 2 H2O + Cyanuric acid => H+ + H2CO3 + Biuret (rxn03847, EC 3.5.2.15)
- H2O + Terephthalate => Benzoate + H2CO3 (rxn07626)
- H2CO3 [outside] <=> H2CO3 [inside] (rxn10826)
- H2O + L-Arginine => Agmatine + H2CO3 (rxn11113)
- H2CO3 [outside] + Na+ [outside] <=> H2CO3 [inside] + Na+ [inside] (rxn12800)
- H2O + Pyrrole-2-carboxylate => H2CO3 + Pyrrole (rxn16637, EC 4.1.1.93)
- H2O + NAD + CoA + 3-Oxo-2-methylpropanoate <=> NADH + H+ + Propionyl-CoA + H2CO3 (rxn17200, EC 1.2.1.27)
- H2O + NAD + CoA + (S)-Methylmalonate semialdehyde <=> NADH + H+ + Propionyl-CoA + H2CO3 (rxn17201, EC 1.2.1.27)
- H2O + NAD + Terephthalate-1,2-cis-dihydrodiol => NADH + H+ + Protocatechuate + H2CO3 (rxn19448, EC 1.3.1.53)
- H2O + Pyrrole-2-carboxylate => H2CO3 + Pyrroles (rxn22787, EC 4.1.1.93)
- ADP + Phosphate + Malonyl-CoA <=> ATP + 2 H+ + H2CO3 + Pimeloyl-CoA (rxn26353)
- CO2 => H2CO3 (rxn30625)
- ADP + Oxaloacetate => ATP + Pyruvate + H2CO3 (rxn33850, EC 6.4.1.1)
- Extracellular Bicarbonate [outside] <=> H2CO3 [inside] (rxn34072)
- H+ [inside] + H2CO3 [inside] <=> H+ [outside] + H2CO3 [outside] (rxn34228)
- O2 + 2-Hydroxyethylphosphonate => H+ + H2CO3 + MePn (rxn40068, EC 1.13.11.73)
- H2O + S-Adenosyl-L-methionine + 3-[(1-Carboxyvinyl)oxy]benzoate => L-Methionine + H+ + H2CO3 + 6-amino-6-deoxyfutalosine (rxn40411, EC 2.5.1.120)
- H2O + ADP + H+ + Carbamoylphosphate => ATP + NH3 + H2CO3 (rxn44644, EC 2.7.2.2)
- H2O + H+ + Carbamate => NH3 + H2CO3 (rxn45677)
- ADP + H+ + carboxyphosphate => ATP + H2CO3 (rxn46690)
- H2O + 2-Naphthoic acid => H2CO3 + Naphthalene (rxn47107)
- Zn2+ [outside] + 2 H2CO3 [outside] <=> Zn2+ [inside] + 2 H2CO3 [inside] (rxn55223)
- 2 H2CO3 [outside] + Cd2+ [outside] <=> 2 H2CO3 [inside] + Cd2+ [inside] (rxn55224)
- Mn2+ [outside] + 2 H2CO3 [outside] <=> Mn2+ [inside] + 2 H2CO3 [inside] (rxn55225)
- Zn2+ [outside] + H2CO3 [outside] + Selenite [outside] <=> Zn2+ [inside] + H2CO3 [inside] + Selenite [inside] (rxn55226)
- 2 H2CO3 [outside] + Fe+2 [outside] <=> 2 H2CO3 [inside] + Fe+2 [inside] (rxn55245)
- H2CO3 <=> H2CO3 (rxn60777)
Consumed in:
- H+ + H2CO3 <=> H2O + CO2 (rxn00102, EC 4.2.1.1)
- ATP + Pyruvate + H2CO3 <=> ADP + Phosphate + Oxaloacetate + H+ (rxn00250, EC 6.4.1.1)
- H2O + 2 ATP + L-Glutamine + H2CO3 <=> 2 ADP + Phosphate + L-Glutamate + 2 H+ + Carbamoylphosphate (rxn00414, EC 6.3.5.5)
- ATP + Acetyl-CoA + H2CO3 <=> ADP + Phosphate + H+ + Malonyl-CoA (rxn00533, EC 6.4.1.2)
- ATP + Urea + H2CO3 <=> ADP + Phosphate + H+ + Allophanate (rxn00560, EC 6.3.4.6)
- ATP + Propionyl-CoA + H2CO3 <=> ADP + Phosphate + H+ + D-methylmalonyl-CoA (rxn01355, EC 6.4.1.3)
- ATP + H2CO3 + Geranoyl-CoA <=> ADP + Phosphate + H+ + Isohexenyl-glutaconyl-CoA (rxn02497, EC 6.4.1.5)
- H+ + H2CO3 + Cyanate => CO2 + Carbamate (rxn02529, EC 4.2.1.104)
- ATP + H2CO3 + Dimethylacryloyl-CoA <=> ADP + Phosphate + H+ + 3-Methylglutaconyl-CoA (rxn02889, EC 6.4.1.4)
- ATP + H2CO3 + AIR <=> ADP + Phosphate + 2 H+ + 5-phosphoribosyl-5-carboxyaminoimidazole (rxn05114, EC 6.3.4.18)
- ATP + H2CO3 + AIR <=> ADP + Phosphate + H+ + 5'-Phosphoribosyl-4-carboxy-5-aminoimidazole (rxn05229)
- ATP + BIOT + H2CO3 <=> H2O + ADP + Phosphate + carboxybiotin (rxn05320)
- ATP + H2CO3 + Holo-[carboxylase] <=> ADP + Phosphate + H+ + Carboxybiotin-carboxyl-carrier protein (rxn06672, EC 6.3.4.14)
- 2 ATP + NH3 + H2CO3 <=> 2 ADP + Phosphate + 2 H+ + Carbamoylphosphate (rxn07456, EC 6.3.4.16, 6.3.5.5)
- 3 H+ + H2CO3 + Cyanate => 2 CO2 + NH3 (rxn08277, EC 4.2.1.104)
- ATP + 2-Oxoglutarate + H2CO3 <=> ADP + Phosphate + H+ + Oxalosuccinate (rxn11735, EC 6.4.1.7)
- ATP + Butyryl-CoA + H2CO3 <=> ADP + Phosphate + H+ + Ethylmalonyl-CoA (rxn14157, EC 6.4.1.3)
- ATP + H2CO3 + BCCP-dimers <=> ADP + Phosphate + H+ + Carboxybiotin-BCCP (rxn19235, EC 6.3.4.14)
- ATP + H2CO3 + trans-Geranyl-CoA <=> ADP + Phosphate + H+ + Isohexenyl-glutaconyl-CoA (rxn19772, EC 6.4.1.5)
- Phosphoenolpyruvate + H2CO3 => Phosphate + Oxaloacetate (rxn20508, EC 4.1.1.31)
- ATP + H2CO3 + 3-oxo-24-ethyl-cholest-4,24-dien-26-oyl-CoA <=> ADP + Phosphate + H+ + 3-oxo-24-(isopropanoyl)-cholest-4,24-dien-26-oyl-CoA (rxn23178, EC 6.4.1.-)
- ATP + Propionyl-CoA + H2CO3 <=> ADP + Phosphate + (S)-2-Methyl-3-oxopropanoyl-CoA (rxn30319)
- ATP + H2CO3 + Holo-[carboxylase] <=> 3 ADP + Phosphate + Carboxybiotin-carboxyl-carrier protein (rxn31681, EC 6.3.4.14)
- 2 ATP + NH3 + H2CO3 => 3 ADP + Phosphate + Carbamoylphosphate (rxn31726, EC 6.3.5.5)
- ATP + 2 NADPH + Acetyl-CoA + 3 H+ + H2CO3 => H2O + 2 NADP + ADP + Phosphate + CoA + CO2 (rxn33905, EC 2.3.1.-)
- H2O + 2 ATP + H2CO3 + Glutamine + Ornithine <=> 2 ADP + 2 Phosphate + L-Glutamate + 3 H+ + Citrulline (rxn33987, EC 2.1.3.3, 6.3.5.5)
- H2O + 2 ATP + H2CO3 + Acetophenone <=> 2 ADP + 2 Phosphate + 2 H+ + Benzoyl acetate (rxn39499, EC 6.4.1.8)
- ATP + L-Threonine + H2CO3 <=> H2O + PPi + L-Threonylcarbamoyladenylate (rxn40257, EC 2.7.7.87)
- ATP + H2CO3 + biotin-L-lysine-in-BCCP-dimers <=> ADP + Phosphate + H+ (rxn46233, EC 6.3.4.14)
- H2CO3 + Deamido-NAD <=> AMP + 2 H+ + P2CMN (rxn46283, EC 2.5.1.143)
- ATP + H2CO3 + cerotoyl-CoA <=> ADP + Phosphate + H+ + 2-carboxyl-cerotoyl-CoA (rxn48332)
- ATP + H2CO3 + N(6)-biotinyl-L-lysyl-[protein] <=> ADP + Phosphate + H+ + N(6)-carboxybiotinyl-L-lysyl-[protein] (rxn48838)
- 3 H2O + 2 ATP + Acetone + H2CO3 => 4 Phosphate + 2 AMP + 4 H+ + Acetoacetate (rxn49204)
- ATP + 2-Oxoglutarate + H2CO3 <=> ADP + Phosphate + H+ + (S)-oxalosuccinate (rxn49348)
- ATP + Propionyl-CoA + H2CO3 <=> ADP + Phosphate + H+ + Methylmalonyl-CoA (rxn51768)
- ATP + H2CO3 + Lignoceroyl-CoA <=> ADP + Phosphate + H+ + 2-carboxytetracosanoyl-CoA (rxn51769)
- ATP + Butyryl-CoA + H2CO3 <=> ADP + Phosphate + H+ + (2R)-Ethylmalonyl-CoA (rxn54680)
- 3 H2O + 2 ATP + H2CO3 + MEK => 4 Phosphate + 2 AMP + 4 H+ + 3-Oxopentanoate (rxn55831)